msgn1 (ZFIN:ZDB-GENE-030722-1)
Organism: Danio rerio
Type: Gene Ontology causal activity model

Annotated activities:
- msgn1 acts causally upstream of or within paraxial mesodermal cell differentiation [PMID 23172917]
- msgn1 acts causally upstream of or within somatic muscle development [PMID 22890044]
- msgn1 acts causally upstream of or within regulation of transcription by RNA polymerase II [PMID 22890044]
- msgn1 acts causally upstream of or within mesoderm development [PMID 12684777]
Other statements:
- msgn1 (located in nucleus) [PMID 12684777]